L-aspartate:5-guanidino-3-methyl-2-oxopentanoate transaminase
Rhea reaction RHEA:78823

Enzyme classification: EC 2.6.1.126, L-aspartate:5-guanidino-3-methyl-2-oxopentanoate transaminase
Equation: (3R)-5-guanidino-3-methyl-2-oxopentanoate + L-aspartate = (3R)-3-methyl-L-arginine + oxaloacetate
Left side:
- (3R)-5-guanidino-3-methyl-2-oxopentanoate [(3R)-5-guanidino-3-methyl-2-oxopentanoic acid zwitterion]: CHEBI:229580; formula C7H13N3O3, charge 0; SMILES C[C@H](CCNC(N)=[NH2+])C(=O)C(=O)[O-]
- L-aspartate [L-aspartate(1−)]: CHEBI:29991; formula C4H6NO4, charge -1; SMILES [NH3+][C@@H](CC(=O)[O-])C(=O)[O-]
Right side:
- (3R)-3-methyl-L-arginine [(3R)-3-methyl-L-arginine zwitterion]: CHEBI:229593; formula C7H17N4O2, charge 1; SMILES C[C@H](CCNC(N)=[NH2+])[C@H]([NH3+])C(=O)[O-]
- oxaloacetate [oxaloacetate(2−)]: CHEBI:16452; formula C4H2O5, charge -2; SMILES O=C([O-])CC(=O)C(=O)[O-]
Reaction SMILES (left to right): C[C@H](CCNC(N)=[NH2+])C(=O)C(=O)[O-].[NH3+][C@@H](CC(=O)[O-])C(=O)[O-]>>C[C@H](CCNC(N)=[NH2+])[C@H]([NH3+])C(=O)[O-].O=C([O-])CC(=O)C(=O)[O-]
Status: approved, chemically balanced.
Cross-references: MetaCyc RXN-11457

Enzymes curated in Swiss-Prot (2 proteins, 2 organisms):
- Streptomyces arginensis: argM, 3-methylarginine biosynthesis aminotransferase ArgM (M1T1K4; physiological direction left-to-right; experimental; PMID:24907335)
- Pseudomonas syringae pv. syringae: mrsB, L-aspartate:5-guanidino-3-methyl-2-oxopentanoate transaminase (D5FKJ2; physiological direction left-to-right; curator inference; PMID:20190091)

Literature: PMID:20190091, PMID:24907335
